L-arginine biosynthesis in Cyanothece sp. (strain PCC 7425 / ATCC 29141)

Class: Amino-acid biosynthesis

Sub-pathway: L-arginine from L-ornithine and carbamoyl phosphate
Step 2 of 3: Argininosuccinate synthase, gene argG (Cyan7425_1848), UniProt B8HSA9, EC 6.3.4.5
  L-citrulline + L-aspartate + ATP = 2-(N(omega)-L-arginino)succinate + AMP + diphosphate + H(+) [RHEA:10932]
  Location: Cytoplasm
  Evidence for the pathway: by sequence model

Sub-pathway: N(2)-acetyl-L-ornithine from L-glutamate
Step 3 of 4: N-acetyl-gamma-glutamyl-phosphate reductase, gene argC (Cyan7425_2538), UniProt B8HY92, EC 1.2.1.38
  N-acetyl-L-glutamate 5-semialdehyde + phosphate + NADP(+) = N-acetyl-L-glutamyl 5-phosphate + NADPH + H(+) [RHEA:21588]
  Location: Cytoplasm
  Function: Catalyzes the NADPH-dependent reduction of N-acetyl-5-glutamyl phosphate to yield N-acetyl-L-glutamate 5-semialdehyde.
  Evidence for the pathway: by sequence model
